enabled by YGL242C Scer
GO-CAM causal activity model. Organism: Saccharomyces cerevisiae S288C.

Activities:
1. activity of ANK1 [no data found: GO_REF:0000015]
   occurs in: cytoplasm [PMID 37531259]

Gene products: ANK1